Curated chemical-gene interactions, Comparative Toxicogenomics Database
Organism: Rattus norvegicus

Interactions in context:
- 3-methyladenine inhibits the reaction [the compound inhibits the reaction [Antineoplastic Agents, Immunological results in increased expression of BAX protein]] (PMID 37769856)
- the compound inhibits the reaction [Antineoplastic Agents, Immunological results in increased expression of BAX protein] (PMID 37769856)
- SB 203580 inhibits the reaction [the compound inhibits the reaction [Antineoplastic Agents, Immunological results in increased expression of BAX protein]] (PMID 37769856)
- 3-methyladenine inhibits the reaction [the compound inhibits the reaction [Antineoplastic Agents, Immunological results in decreased expression of BECN1 protein]] (PMID 37769856)
- the compound inhibits the reaction [Antineoplastic Agents, Immunological results in decreased expression of BECN1 protein] (PMID 37769856)
- SB 203580 inhibits the reaction [the compound inhibits the reaction [Antineoplastic Agents, Immunological results in decreased expression of BECN1 protein]] (PMID 37769856)
- 3-methyladenine inhibits the reaction [the compound inhibits the reaction [Antineoplastic Agents, Immunological results in increased expression of CASP3 protein]] (PMID 37769856)
- the compound inhibits the reaction [Antineoplastic Agents, Immunological results in increased expression of CASP3 protein] (PMID 37769856)
- SB 203580 inhibits the reaction [the compound inhibits the reaction [Antineoplastic Agents, Immunological results in increased expression of CASP3 protein]] (PMID 37769856)
- 3-methyladenine inhibits the reaction [the compound inhibits the reaction [Antineoplastic Agents, Immunological results in decreased lipidation of MAP1LC3B protein]] (PMID 37769856)
- the compound inhibits the reaction [Antineoplastic Agents, Immunological results in decreased lipidation of MAP1LC3B protein] (PMID 37769856)
- SB 203580 inhibits the reaction [the compound inhibits the reaction [Antineoplastic Agents, Immunological results in decreased lipidation of MAP1LC3B protein]] (PMID 37769856)
- the compound inhibits the reaction [Antineoplastic Agents, Immunological results in decreased phosphorylation of MAPK14 protein] (PMID 37769856)
- SB 203580 inhibits the reaction [the compound inhibits the reaction [Antineoplastic Agents, Immunological results in decreased phosphorylation of MAPK14 protein]] (PMID 37769856)
- the compound inhibits the reaction [Antineoplastic Agents, Immunological results in increased phosphorylation of MTOR protein] (PMID 37769856)
- SB 203580 inhibits the reaction [the compound inhibits the reaction [Antineoplastic Agents, Immunological results in increased phosphorylation of MTOR protein]] (PMID 37769856)
- 3-methyladenine inhibits the reaction [the compound inhibits the reaction [Antineoplastic Agents, Immunological results in increased expression of SQSTM1 protein]] (PMID 37769856)
- the compound inhibits the reaction [Antineoplastic Agents, Immunological results in increased expression of SQSTM1 protein] (PMID 37769856)
- SB 203580 inhibits the reaction [the compound inhibits the reaction [Antineoplastic Agents, Immunological results in increased expression of SQSTM1 protein]] (PMID 37769856)

Effects on cell and tissue processes:
- the compound results in decreased cellular metabolic process, in Hepatocytes, Cells, Cultured (PMID 39793773)
- 3-methyladenine inhibits the reaction [the compound inhibits the reaction [Antineoplastic Agents, Immunological results in increased negative regulation of autophagy]], in Embryo, Mammalian, Heart, Myocardium, Myoblasts, Cardiac (PMID 37769856)
- the compound inhibits the reaction [Antineoplastic Agents, Immunological results in increased negative regulation of autophagy], in Embryo, Mammalian, Heart, Myocardium, Myoblasts, Cardiac (PMID 37769856)
- SB 203580 inhibits the reaction [the compound inhibits the reaction [Antineoplastic Agents, Immunological results in increased negative regulation of autophagy]], in Embryo, Mammalian, Heart, Myocardium, Myoblasts, Cardiac (PMID 37769856)
- 3-methyladenine inhibits the reaction [the compound inhibits the reaction [Antineoplastic Agents, Immunological results in increased positive regulation of apoptotic process]], in Embryo, Mammalian, Heart, Myocardium, Myoblasts, Cardiac (PMID 37769856)
- the compound inhibits the reaction [Antineoplastic Agents, Immunological results in increased positive regulation of apoptotic process], in Embryo, Mammalian, Heart, Myocardium, Myoblasts, Cardiac (PMID 37769856)
- SB 203580 inhibits the reaction [the compound inhibits the reaction [Antineoplastic Agents, Immunological results in increased positive regulation of apoptotic process]], in Embryo, Mammalian, Heart, Myocardium, Myoblasts, Cardiac (PMID 37769856)
- 3-methyladenine inhibits the reaction [the compound inhibits the reaction [Antineoplastic Agents, Immunological results in increased positive regulation of reactive oxygen species biosynthetic process]], in Embryo, Mammalian, Heart, Myocardium, Myoblasts, Cardiac (PMID 37769856)
- the compound inhibits the reaction [Antineoplastic Agents, Immunological results in increased positive regulation of reactive oxygen species biosynthetic process], in Embryo, Mammalian, Heart, Myocardium, Myoblasts, Cardiac (PMID 37769856)
- SB 203580 inhibits the reaction [the compound inhibits the reaction [Antineoplastic Agents, Immunological results in increased positive regulation of reactive oxygen species biosynthetic process]], in Embryo, Mammalian, Heart, Myocardium, Myoblasts, Cardiac (PMID 37769856)
- Ketoconazole inhibits the reaction [the compound results in increased protein glutathionylation], in Hepatocytes, Cells, Cultured (PMID 39793773)
- the compound results in increased protein glutathionylation, in Hepatocytes, Cells, Cultured (PMID 39793773)

Compound: osthol (MeSH C046627)
